Triosephosphate isomerase (gene TPIA, UniProt A0Q8C4, HMDBP13305); also called TIM, TPI, Triose-phosphate isomerase

Organism: Francisella tularensis subsp. novicida U112
EC: 5.3.1.1
Specific function: Involved in the gluconeogenesis. Catalyzes stereospecifically the conversion of dihydroxyacetone phosphate (DHAP) to D-glyceraldehyde-3-phosphate (G3P).
Domains: TIM (PF00121)

Reactions:
Glyceraldehyde 3-phosphate = Dihydroxyacetone phosphate (experimental data; R01015)

Pathways:
Biosynthesis of amino acids (map01230); Biosynthesis of secondary metabolites (map01110); Carbon metabolism (map01200); Fructose and mannose metabolism (map00051); gluconeogenesis; glycolysis; Glycolysis / Gluconeogenesis (map00010); Inositol phosphate metabolism (map00562); Microbial metabolism in diverse environments (map01120)

Gene Ontology:
Biological process: gluconeogenesis; glycolysis
Cellular component: cytoplasm
Molecular function: triose-phosphate isomerase activity

References:
PMID 17550600